arachidonate biosynthesis III (6-desaturase, mammals)
Source: HumanCyc, through Pathway Commons. Organism: Homo sapiens.
Genes (13): ACSBG1, ACSBG2, ACSL1, ACSM3, ACSM4, ACSM5, ACSM6, ELOVL5, ELOVL7, FADS1, FADS2, HSD17B12, SLC27A2
Small molecules (11): (2E,8Z,11Z,14Z)-icosatetraenoyl-CoA(4-); (3R,8Z,11Z,14Z)-3-hydroxyicosatrienoyl-CoA(4-); (8Z,11Z,14Z)-3-oxoicosa-8,11,14-trienoyl-CoA(4-); (8Z,11Z,14Z)-icosatrienoyl-CoA(4-); adenosine 5'-monophosphate(2-); arachidonoyl-CoA(4-); coenzyme A(4-); gamma-linolenoyl-CoA(4-); linoleate; linoleoyl-CoA(4-); malonyl-CoA(5-)
These relations were computed from reaction records, so a cited paper may support only one of the underlying steps.

Binary relations derived from the pathway's reactions:
- Each of ACSBG1, ACSBG2, ACSM3, ACSM4, ACSM5, ACSM6 catalyses a step that precedes the step catalysed by ELOVL7 [PMID 21959040]; FADS2 [PMID 9867867].
- ACSL1 catalyses a step that precedes the step catalysed by ELOVL7 [PMID 10548543, 17379924, 17681178, 19505953, 20937905, 21959040]; FADS2 [PMID 1346092, 7061494, 8386433, 9867867, 10548543, 11988075 and 6 more].
- ELOVL5 catalyses a step that precedes the step catalysed by ACSBG1, ACSBG2 [PMID 10954726, 10970790, 12371743, 12975357, 16371355, 20937905]; ACSL1 [PMID 7061494, 8609415, 8832760, 9732298, 10548543, 10899997 and 14 more]; ACSM3, ACSM4, ACSM5, ACSM6 [PMID 10970790]; HSD17B12 [PMID 10970790, 12482854]; SLC27A2 [PMID 10198260, 10479480, 10749848, 10970790, 11980911, 12371743 and 3 more].
- ELOVL7 catalyses a step that precedes the step catalysed by ACSBG1, ACSBG2 [PMID 10954726, 12975357, 16371355, 19505953, 19826053, 20937905 and 1 more]; ACSL1 [PMID 10548543, 17379924, 17681178, 19505953, 19826053, 20937905 and 1 more]; ACSM3, ACSM4, ACSM5, ACSM6 [PMID 21959040]; HSD17B12 [PMID 8075637, 12482854, 19505953, 20937905, 21959040]; SLC27A2 [PMID 10198260, 10479480, 10749848, 11980911, 19505953, 19826053 and 4 more].
- FADS1 catalyses a step that precedes the step catalysed by ELOVL5 [PMID 8096621, 8832760, 10601301, 10769175, 10970790, 12323085 and 5 more]; ELOVL7 [PMID 10601301, 21959040].
- FADS2 catalyses a step that precedes the step catalysed by ELOVL5 [PMID 1346092, 8386433, 8609415, 9732298, 9867867, 10899997 and 8 more]; ELOVL7 [PMID 9867867, 21959040]; FADS1 [PMID 10601301, 19202133].
- SLC27A2 catalyses a step that precedes the step catalysed by ELOVL7 [PMID 10198260, 21959040]; FADS2 [PMID 9867867].
- linoleate is consumed under control of ACSBG1, ACSBG2, ACSM3, ACSM4, ACSM5, ACSM6; ACSL1 [PMID 9784915, 10479480, 10548543, 10675551, 11707336, 15292367]; SLC27A2 [PMID 9784915, 10479480, 10675551, 11707336].
- coenzyme A(4-) is consumed under control of ACSBG1 [PMID 10954726, 12975357, 16371355]; ACSBG2 [PMID 10954726, 12975357, 16371355, 16868315, 17762044]; ACSL1 [PMID 1531127, 7061494, 9784915, 10479480, 10548543, 10675551 and 8 more]; ACSM3, ACSM6; ACSM4, ACSM5 [PMID 3705620, 5862532, 10434065, 12616642]; SLC27A2 [PMID 9784915, 10198260, 10479480, 10675551, 10749848, 11060359 and 10 more].
- gamma-linolenoyl-CoA(4-) is consumed under control of ELOVL5 [PMID 10970790]; ELOVL7 [PMID 21959040].
- linoleoyl-CoA(4-) is consumed under control of FADS2 [PMID 9867867].
- malonyl-CoA(5-) is consumed under control of ELOVL5 [PMID 8609415, 8832760, 9732298, 10899997, 10970790, 12323085 and 8 more]; ELOVL7 [PMID 19505953, 19826053, 20937905, 21959040].
- (8Z,11Z,14Z)-3-oxoicosa-8,11,14-trienoyl-CoA(4-) is consumed under control of HSD17B12 [PMID 12482854].
- (8Z,11Z,14Z)-icosatrienoyl-CoA(4-) is consumed under control of FADS1 [PMID 10601301].
- linoleate is used to produce adenosine 5'-monophosphate(2-), linoleoyl-CoA(4-).
- coenzyme A(4-) is used to produce adenosine 5'-monophosphate(2-) [PMID 3705620, 5862532, 7061490, 7061494, 10198260, 10434065 and 28 more]; linoleoyl-CoA(4-).
- gamma-linolenoyl-CoA(4-) is used to produce coenzyme A(4-) [PMID 2760547, 7775433, 7822296, 9242919, 10407780, 10970790 and 3 more]; (8Z,11Z,14Z)-3-oxoicosa-8,11,14-trienoyl-CoA(4-).
- linoleoyl-CoA(4-) is used to produce gamma-linolenoyl-CoA(4-).
- malonyl-CoA(5-) is used to produce coenzyme A(4-) [PMID 1735445, 1834642, 1988962, 2355017, 2669958, 5411545 and 31 more]; (8Z,11Z,14Z)-3-oxoicosa-8,11,14-trienoyl-CoA(4-).
- (8Z,11Z,14Z)-3-oxoicosa-8,11,14-trienoyl-CoA(4-) is used to produce (3R,8Z,11Z,14Z)-3-hydroxyicosatrienoyl-CoA(4-).
- (8Z,11Z,14Z)-icosatrienoyl-CoA(4-) is used to produce arachidonoyl-CoA(4-).
- (3R,8Z,11Z,14Z)-3-hydroxyicosatrienoyl-CoA(4-) is used to produce (2E,8Z,11Z,14Z)-icosatetraenoyl-CoA(4-).
- (2E,8Z,11Z,14Z)-icosatetraenoyl-CoA(4-) is used to produce (8Z,11Z,14Z)-icosatrienoyl-CoA(4-).
- Each of ACSBG1, ACSBG2 controls production of adenosine 5'-monophosphate(2-) [PMID 10954726, 12975357, 16371355]; linoleoyl-CoA(4-).
- ACSL1 controls production of adenosine 5'-monophosphate(2-) [PMID 7061494, 10548543, 17379924, 17681178, 18024425, 20480548]; linoleoyl-CoA(4-) [PMID 10548543].
- Each of ACSM3, ACSM6 controls production of adenosine 5'-monophosphate(2-) [PMID 7907320, 11470804, 11772874, 17278971, 18192838]; linoleoyl-CoA(4-).
- Each of ACSM4, ACSM5 controls production of adenosine 5'-monophosphate(2-) [PMID 3705620, 5862532, 10434065, 12616642]; linoleoyl-CoA(4-).
- ELOVL5 controls production of coenzyme A(4-) [PMID 8609415, 8832760, 9732298, 10899997, 10970790, 12323085 and 8 more]; (8Z,11Z,14Z)-3-oxoicosa-8,11,14-trienoyl-CoA(4-) [PMID 10970790].
- ELOVL7 controls production of coenzyme A(4-) [PMID 19505953, 19826053, 20937905, 21959040]; (8Z,11Z,14Z)-3-oxoicosa-8,11,14-trienoyl-CoA(4-) [PMID 21959040].
- FADS1 controls production of arachidonoyl-CoA(4-) [PMID 10601301, 10769175].
- FADS2 controls production of gamma-linolenoyl-CoA(4-) [PMID 9867867].
- HSD17B12 controls production of (3R,8Z,11Z,14Z)-3-hydroxyicosatrienoyl-CoA(4-) [PMID 12482854].
- SLC27A2 controls production of adenosine 5'-monophosphate(2-) [PMID 10198260, 10479480, 10749848, 11980911, 21683154, 27892461]; linoleoyl-CoA(4-).
- linoleate reacts with coenzyme A(4-) [PMID 8584017, 9784915, 10479480, 10675551, 11707336, 15292367].
- gamma-linolenoyl-CoA(4-) reacts with malonyl-CoA(5-) [PMID 10970790, 11138005, 15189125].